Pathway: menaquinone biosynthesis
Organism: Escherichia coli O1:K1 / APEC

Class: Quinol/quinone metabolism

Member: o-succinylbenzoate synthase, gene menC (Ecok1_21590), UniProt A1ADB3, EC 4.2.1.113
  (1R,6R)-6-hydroxy-2-succinyl-cyclohexa-2,4-diene-1-carboxylate = 2-succinylbenzoate + H2O [RHEA:10196]
  Cofactors: a divalent metal cation
  Evidence for the pathway: by sequence model
Member: 2-succinyl-5-enolpyruvyl-6-hydroxy-3-cyclohexene-1-carboxylate synthase, gene menD (Ecok1_21620), UniProt A1ADB6, EC 2.2.1.9
  isochorismate + 2-oxoglutarate + H(+) = 5-enolpyruvoyl-6-hydroxy-2-succinyl-cyclohex-3-ene-1-carboxylate + CO2 [RHEA:25593]
  Cofactors: Mg(2+), Mn(2+), thiamine diphosphate
  Function: Catalyzes the thiamine diphosphate-dependent decarboxylation of 2-oxoglutarate and the subsequent addition of the resulting succinic semialdehyde-thiamine pyrophosphate anion to isochorismate to yield 2-succinyl-5-enolpyruvyl-6-hydroxy-3-cyclohexene-1-carboxylate (SEPHCHC).
  Evidence for the pathway: by sequence model
Member: 2-succinyl-6-hydroxy-2,4-cyclohexadiene-1-carboxylate synthase, gene menH (Ecok1_21610), UniProt A1ADB5, EC 4.2.99.20
  5-enolpyruvoyl-6-hydroxy-2-succinyl-cyclohex-3-ene-1-carboxylate = (1R,6R)-6-hydroxy-2-succinyl-cyclohexa-2,4-diene-1-carboxylate + pyruvate [RHEA:25597]
  Function: Catalyzes a proton abstraction reaction that results in 2,5-elimination of pyruvate from 2-succinyl-5-enolpyruvyl-6-hydroxy-3-cyclohexene-1-carboxylate (SEPHCHC) and the formation of 2-succinyl-6-hydroxy-2,4-cyclohexadiene-1-carboxylate (SHCHC).
  Evidence for the pathway: by sequence model

Sub-pathway: menaquinol from 1,4-dihydroxy-2-naphthoate
Step 2 of 2: Ubiquinone/menaquinone biosynthesis C-methyltransferase UbiE, gene ubiE (Ecok1_38180), UniProt A1AI22, EC 2.1.1.163, 2.1.1.201
  a 2-demethylmenaquinol + S-adenosyl-L-methionine = a menaquinol + S-adenosyl-L-homocysteine + H(+) [RHEA:42640]
  a 2-methoxy-6-(all-trans-polyprenyl)benzene-1,4-diol + S-adenosyl-L-methionine = a 5-methoxy-2-methyl-3-(all-trans-polyprenyl)benzene-1,4-diol + S-adenosyl-L-homocysteine + H(+) [RHEA:28286]
  Function: Methyltransferase required for the conversion of demethylmenaquinol (DMKH2) to menaquinol (MKH2) and the conversion of 2-polyprenyl-6-methoxy-1,4-benzoquinol (DDMQH2) to 2-polyprenyl-3-methyl-6-methoxy-1,4-benzoquinol (DMQH2).
  Evidence for the pathway: by sequence model
